Organism: Homo sapiens
Specific function: Acts as a lipid transfer protein. Preferentially captures and shuttles two lipid second messengers, i.e., phosphatidylinositol 4,5- bisphosphate and phosphatidylinositol 3,4,5-trisphosphate and increases their levels in the plasma membrane. Additionally, may also function as a lipid-presenting protein to enhance the activity of the PI3K-AKT and MEK-ERK pathways. May act as a regulator of tumorigenesis through its activation of phospholipid signaling.
Domains: DUF758 (PF05527)

## Associated metabolites
Phosphatidylinositol 3,4,5-trisphosphate

## Gene Ontology
Biological process: inositol lipid-mediated signaling; positive regulation of phosphatidylinositol 3-kinase activity; phospholipid transport; positive regulation of protein kinase B signaling cascade; positive regulation of ERK1 and ERK2 cascade; regulation of apoptotic process; regulation of lipid metabolic process; phospholipid metabolic process
Cellular component: plasma membrane; cytoplasm; cytosol; nucleoplasm
Molecular function: phosphatidylinositol binding; phosphatidylinositol transporter activity

## References
PMID 14702039, PMID 15489334, PMID 25242044, PMID 25479791

Protein: Tumor necrosis factor alpha-induced protein 8-like protein 3 (gene TNFAIP8L3, UniProt Q5GJ75, HMDBP14138); also called TNF alpha-induced protein 8-like protein 3, TNFAIP8-like protein 3